Organism: Homo sapiens

Complexes listed under this subunit:
- Laminin-9: [this subunit], LAMB2, LAMA4 [ComplexPortal, SIGNOR; PMID 17453709, 14755292]
- Laminin-8: LAMB1, [this subunit], LAMA4 [ComplexPortal, SIGNOR; PMID 17453709, 14755292]
- Laminin-1: LAMB1, [this subunit], LAMA1 [ComplexPortal, SIGNOR; PMID 17453709, 14755292]
- Laminin-221 complex: [this subunit], LAMA2, LAMB2 [ComplexPortal; PMID 17453709, 14755292]
- Laminin-321 complex: [this subunit], LAMB2, LAMA3 [ComplexPortal; PMID 17453709, 14755292]
- Laminin-211 complex: LAMB1, [this subunit], LAMA2 [ComplexPortal; PMID 17453709, 14755292]
- Laminin-121 complex: [this subunit], LAMA1, LAMB2 [ComplexPortal; PMID 17453709, 14755292]
- Laminin-311 complex variant A: LAMB1, [this subunit], LAMA3 [ComplexPortal; PMID 17453709, 14755292]
- ITGA6-ITGB4-Laminin10/12 complex: LAMA5, LAMB1, [this subunit], ITGB4, ITGA6 [CORUM, Compleat; PMID 10671376]
- ITGA6-ITGB4-Laminin10/12 complex: LAMA5, [this subunit], ITGB4, ITGA6, LAMB2 [CORUM, Compleat; PMID 10671376]
- laminin-11 complex: LAMA5, [this subunit], LAMB2 [Compleat, ComplexPortal; PMID 17453709, 14755292, 16236823]
- laminin-1 complex: LAMA5, LAMB1, [this subunit], LAMA2, LAMA1, LAMA4, LAMA3 [Compleat; PMID 14557481, 16289578, 10964500, 8601594]
- HT_DM_Cluster112: LAMB4, LAMA5, LAMB1, [this subunit], LAMB2, LAMC2, LAMA4, LAMA3, NUP210L, NUP210, LAMC3 [Compleat; PMID 22036573]
- Laminin-10: LAMA5 x2, LAMB1 x2, [this subunit] x2 [Compleat, ComplexPortal, PDB, SIGNOR; PMID 17453709, 14755292, 10964500, 16236823; PDB:5xau]

Subunit: LAMC1